Cdkal1 (MGI:MGI:1921765)
GO-CAM causal activity model. Organism: Mus musculus.

Annotated activities:
- Cdkal1 acts causally upstream of or within tRNA methylthiolation (occurs in type B pancreatic cell) [PMID 21841312]
- Cdkal1 acts causally upstream of or within tRNA methylthiolation (occurs in pancreas) [PMID 21841312]
- Cdkal1 acts causally upstream of or within tRNA methylthiolation (occurs in liver) [PMID 21841312]
- Cdkal1 acts causally upstream of or within maintenance of translational fidelity (occurs in type B pancreatic cell; occurs in pancreas) [PMID 21841312]
- Cdkal1 has tRNA (N(6)-L-threonylcarbamoyladenosine(37)-C(2))-methylthiotransferase activity; occurs in pancreas [PMID 21841312]
- Cdkal1 has tRNA (N(6)-L-threonylcarbamoyladenosine(37)-C(2))-methylthiotransferase activity; occurs in type B pancreatic cell [PMID 21841312]
- Cdkal1 has tRNA (N(6)-L-threonylcarbamoyladenosine(37)-C(2))-methylthiotransferase activity; occurs in liver [PMID 21841312]
Other statements:
- Cdkal1 (located in endoplasmic reticulum (part of type B pancreatic cell)) [PMID 21151568]
- Cdkal1 (located in rough endoplasmic reticulum (part of liver)) [PMID 21841312]